Sigmulon: sigma70 sigmulon (part 3 of 7)
Species: Escherichia coli K-12 MG1655
Database: RegulonDB 14.5

Promoters:
- yecMp2; -35 box TTAAAG; -10 box TATACT; weak evidence; PMID 14529615
- yecMp3; -35 box TTGGTT; -10 box TAAATT; weak evidence; PMID 14529615
- argSp (first gene argS, arginine—tRNA ligase); -35 box TTGCTG; -10 box TATACT; strong evidence; PMID 14529615, 2668891
- yecTp3; -35 box TTGGAT; -10 box TAATAT; weak evidence; PMID 14529615
- uspCp2; -35 box ATGCGG; -10 box TATAAT; weak evidence; PMID 14529615
- uspCp4; -35 box TTAATT; -10 box TAATAT; weak evidence; PMID 14529615
- uspCp5; -35 box TTGATT; -10 box TAATCA; weak evidence; PMID 14529615
- uspCp6; -35 box TTTCTT; -10 box TATGAT; weak evidence; PMID 14529615
- uspCp8; -35 box TTGTTT; -10 box TACACT; weak evidence; PMID 14529615
- uspCp9; -35 box TTTAAT; -10 box TATTTT; weak evidence; PMID 14529615
- yecHp3; -35 box TTACAT; -10 box TACAAT; weak evidence; PMID 14529615
- leuZp3; -35 box TTGCCA; -10 box GAGTCT; weak evidence; PMID 14529615
- sdiAp6; -35 box TTGAAT; -10 box TACTCA; weak evidence; PMID 14529615
- sdiAp2 (first gene sdiA, DNA-binding transcriptional dual regulator SdiA); -35 box TTGCCT; -10 box TATAAA; strong evidence; PMID 14529615, 21908661
- sdiAp1b (first gene sdiA, DNA-binding transcriptional dual regulator SdiA); -35 box TTGCAA; -10 box TAATAT; strong evidence; PMID 14529615, 27166377
- yedDp5; -35 box TTGAAT; -10 box TAGCCT; weak evidence; PMID 14529615
- yodCp6; -35 box TTTAAA; -10 box TATCAT; weak evidence; PMID 14529615
- yedIp2; -35 box GTGAAA; -10 box TATAAT; weak evidence; PMID 14529615
- yedIp3; -35 box TTGCTT; -10 box TAAAAA; weak evidence; PMID 14529615
- yedJp4; -35 box TTGAAA; -10 box GAAAGT; weak evidence; PMID 14529615
- hiuHp (first gene hiuH, hydroxyisourate hydrolase / transthyretin-related protein); -35 box TTCAAT; -10 box TAATAT; weak evidence; PMID 14529615
- shiAp11; -35 box TTTCAT; -10 box TAAAAT; weak evidence; PMID 14529615
- yeeNp4; -35 box TTTCTA; -10 box TATGAT; weak evidence; PMID 14529615
- yeeNp7; -35 box TTAAAT; -10 box TAGAAT; weak evidence; PMID 14529615
- yeeOp7; -35 box TTGCAT; -10 box GAAAAT; weak evidence; PMID 14529615
- erfKp4; -35 box TTAAAA; -10 box TATACT; weak evidence; PMID 14529615
- cobTp8; -35 box TTGCCG; -10 box TATGGT; weak evidence; PMID 14529615
- insHp2; -35 box TTGCTC; -10 box TATTCT; weak evidence; PMID 14529615
- yeeXp4; -35 box TTGTCA; -10 box TAATGT; weak evidence; PMID 14529615
- yeeZp5; -35 box TTCACT; -10 box TATCAT; weak evidence; PMID 14529615
- cldp6; -35 box TTGTTA; -10 box TATTTT; weak evidence; PMID 14529615
- ugdp9; -35 box TTAATA; -10 box TATTCT; weak evidence; PMID 14529615
- insHp4; -35 box TTGAAT; -10 box CATGAT; weak evidence; PMID 14529615
- insHp5; -35 box TTGAAT; -10 box GATGAT; weak evidence; PMID 14529615
- insHp6; -35 box TTAAAT; -10 box TATGCT; weak evidence; PMID 14529615
- rfcp8; -35 box CTGCCG; -10 box TATAAT; weak evidence; PMID 14529615
- rfcp10; -35 box TTGGCG; -10 box TATTAT; weak evidence; PMID 14529615
- rfcp11; -35 box TTGACT; -10 box TACGGT; weak evidence; PMID 14529615
- rfbXp6; -35 box TTTACG; -10 box TAAAAT; weak evidence; PMID 14529615
- rfbXp7; -35 box TTTCAA; -10 box TATTAT; weak evidence; PMID 14529615
- rfbXp8; -35 box TTCAAT; -10 box TATCAT; weak evidence; PMID 14529615
- wzxCp5; -35 box TTGAAG; -10 box TAAGGT; weak evidence; PMID 14529615
- yegDp2; -35 box TTGTCG; -10 box TAAAGT; weak evidence; PMID 14529615
- yegIp7; -35 box TTGAAT; -10 box CATTAT; weak evidence; PMID 14529615
- yegIp8; -35 box TTAGTT; -10 box TATAAT; weak evidence; PMID 14529615
- yegIp9; -35 box TTGAAT; -10 box TATCAT; weak evidence; PMID 14529615
- yegJp7; -35 box TTCATA; -10 box TATTAT; weak evidence; PMID 14529615
- yegJp8; -35 box TTTCAA; -10 box TAAAAT; weak evidence; PMID 14529615
- yegQp1; -35 box TTACCA; -10 box TACAAT; weak evidence; PMID 14529615
- ogrKp5; -35 box TTGTTT; -10 box TAAAAT; weak evidence; PMID 14529615
- yegSp6; -35 box TTGAAT; -10 box GAAATT; weak evidence; PMID 14529615
- yegSp7; -35 box TTGAAA; -10 box TAGTAT; weak evidence; PMID 14529615
- yehAp6; -35 box TTGATA; -10 box CACAAT; weak evidence; PMID 14529615
- yehEp7; -35 box TTGATC; -10 box TATCAT; weak evidence; PMID 14529615
- yehKp1; -35 box TTTTCA; -10 box TACAAT; weak evidence; PMID 14529615
- yehLp3; -35 box ATTGCA; -10 box TATAAT; weak evidence; PMID 14529615
- mlrAp6; -35 box TTGCAG; -10 box TACGAT; weak evidence; PMID 14529615
- yohOp6; -35 box TTGGCA; -10 box TATTTT; weak evidence; PMID 14529615
- dldp6; -35 box CTGAAT; -10 box TATTCT; weak evidence; PMID 14529615
- dldp7; -35 box TTGCCA; -10 box GAAAAA; weak evidence; PMID 14529615
- pbpGp5; -35 box CTGGAA; -10 box TATACT; weak evidence; PMID 14529615
- pbpGp7; -35 box TTGACG; -10 box TATGAT; weak evidence; PMID 14529615
- yohJp4; -35 box TTGCTG; -10 box TATGCT; weak evidence; PMID 14529615
- impp1 (first gene lptD, lipopolysaccharide assembly protein LptD); -35 box CTAGCG; -10 box TAGTCT; strong evidence; PMID 14529615, 14981317
- yeiGp6; -35 box TTGAAT; -10 box GAAATT; weak evidence; PMID 14529615
- yeiEp6; -35 box TTACGA; -10 box TAAAAT; weak evidence; PMID 14529615
- yeiEp7; -35 box TTTAAA; -10 box TATAAT; weak evidence; PMID 14529615
- yeiHp7; -35 box TTATAA; -10 box TATAAT; weak evidence; PMID 14529615
- impp2 (first gene lptD, lipopolysaccharide assembly protein LptD); -35 box TTGTGG; -10 box TATCAT; strong evidence; PMID 14529615, 14981317
- setBp2; -35 box TTGCCA; -10 box GAAAAT; weak evidence; PMID 14529615
- setBp3; -35 box TTTATT; -10 box TAAACT; weak evidence; PMID 14529615
- yeiWp6; -35 box TTGGCA; -10 box GAAAAT; weak evidence; PMID 14529615
- yeiQp6; -35 box TTTCAA; -10 box TACACT; weak evidence; PMID 14529615
- rtnp1; -35 box TTTCCG; -10 box TATAGT; weak evidence; PMID 14529615
- rsuAp2; -35 box TTCCCT; -10 box TATACT; weak evidence; PMID 14529615
- rplYp3; -35 box TTGATT; -10 box GAGTAT; weak evidence; PMID 14529615
- rplYp5; -35 box TTGATT; -10 box TATAGA; weak evidence; PMID 14529615
- rplYp6; -35 box TTGATT; -10 box TAGAAT; weak evidence; PMID 14529615
- ecop5; -35 box TTAGAA; -10 box TAAAAT; weak evidence; PMID 14529615
- mqop5; -35 box TTAATC; -10 box TAAAAT; weak evidence; PMID 14529615
- mqop8; -35 box TTATAA; -10 box TATAAT; weak evidence; PMID 14529615
- yfaLp7; -35 box TTAACT; -10 box TATTAT; weak evidence; PMID 14529615
- yfaLp8; -35 box TTTACA; -10 box TATAAT; weak evidence; PMID 14529615
- yfaEp1; -35 box TTGAAT; -10 box TATGCA; weak evidence; PMID 14529615
- rhmAp3; -35 box TTGCCA; -10 box GACGCT; weak evidence; PMID 14529615
- yfaZp4; -35 box TTTAAT; -10 box TACAAT; weak evidence; PMID 14529615
- yfaZp5; -35 box TTGAAT; -10 box TACAAT; weak evidence; PMID 14529615
- nudIp3; -35 box TTCACA; -10 box TATTCT; weak evidence; PMID 14529615
- aisp4; -35 box TTGAAA; -10 box TATTTA; weak evidence; PMID 14529615
- aisp7; -35 box TTGAAA; -10 box TAGGCT; weak evidence; PMID 14529615
- aisp8; -35 box TTGCCG; -10 box TAATAT; weak evidence; PMID 14529615
- pmrDp3; -35 box TTGCCG; -10 box TAATCT; weak evidence; PMID 14529615
- pmrDp4; -35 box TTGATA; -10 box TAAATT; weak evidence; PMID 14529615
- elaAp3; -35 box TTGGCA; -10 box TAAAAA; weak evidence; PMID 14529615
- rbnp4; -35 box ATGCTC; -10 box TATACT; weak evidence; PMID 14529615
- elaDp8; -35 box TTGATA; -10 box TATATT; weak evidence; PMID 14529615
- yfbKp3; -35 box TTGCTA; -10 box TATTAA; weak evidence; PMID 14529615
- yfbLp5; -35 box TTATTT; -10 box TAAACT; weak evidence; PMID 14529615
- yfbLp9; -35 box TTTAAA; -10 box TAAAAT; weak evidence; PMID 14529615
- yfbLp10; -35 box TTGTAT; -10 box TAAAAT; weak evidence; PMID 14529615
- yfbNp8; -35 box TTGAAT; -10 box GACAAT; weak evidence; PMID 14529615
- yfbOp5; -35 box TTCCAT; -10 box TATGAT; weak evidence; PMID 14529615
- yfbOp6; -35 box TTTCCT; -10 box TATGAT; weak evidence; PMID 14529615
- nuoNp1; -35 box TTGCAT; -10 box GATGTT; weak evidence; PMID 14529615
- alaAp7; -35 box TTGCAT; -10 box TATTTT; weak evidence; PMID 14529615
- yfbRp4; -35 box TTGCAT; -10 box CACAAT; weak evidence; PMID 14529615
- dedDp3; -35 box TTGAAA; -10 box TATTGT; weak evidence; PMID 14529615
- yfcJp2; -35 box TTGACA; -10 box CAAACT; weak evidence; PMID 14529615
- yfcLp5; -35 box TTCATT; -10 box TATTAT; weak evidence; PMID 14529615
- smrBp6; -35 box TTGCAG; -10 box GAAAAT; weak evidence; PMID 14529615
- yfcVp6; -35 box ATTAAA; -10 box TAAAAT; weak evidence; PMID 14529615
- yfcVp7; -35 box TTGACT; -10 box TATATT; weak evidence; PMID 14529615
- yfcVp9; -35 box TTGCAA; -10 box TATAGT; weak evidence; PMID 14529615
- yfdFp7; -35 box TTGATA; -10 box TATATA; weak evidence; PMID 14529615
- yfdFp8; -35 box TTGATA; -10 box TATATT; weak evidence; PMID 14529615
- yfdFp9; -35 box TTGATA; -10 box TAATAT; weak evidence; PMID 14529615
- intSp5; -35 box TTGACA; -10 box TAAAAA; weak evidence; PMID 14529615
- yfdPp6; -35 box TTGACG; -10 box GAAAAT; weak evidence; PMID 14529615
- yfdYp5; -35 box TTGCCA; -10 box TATTAA; weak evidence; PMID 14529615
- yfdYp6; -35 box TTGCCA; -10 box TACTAT; weak evidence; PMID 14529615
- yfeOp1; -35 box TTGTCA; -10 box TAAAGT; weak evidence; PMID 14529615
- yfeAp5; -35 box TTGCTT; -10 box TATTAT; weak evidence; PMID 14529615
- alaXp4; -35 box TTGCCT; -10 box GAAACT; weak evidence; PMID 14529615
- alaXp5; -35 box TTGACA; -10 box TATGAT; weak evidence; PMID 14529615
- yfeCp3; -35 box TTGGAA; -10 box TATTCA; weak evidence; PMID 14529615
- yfeCp5; -35 box TTGCAA; -10 box GAAAAA; weak evidence; PMID 14529615
- zipAp9; -35 box TTGACC; -10 box TATTTT; weak evidence; PMID 14529615
- yfeXp3; -35 box ATGCCA; -10 box TATTAT; weak evidence; PMID 14529615
- yffOp7; -35 box TTGGAA; -10 box TAGATT; weak evidence; PMID 14529615
- yffSp4; -35 box TTGATT; -10 box TAAACA; weak evidence; PMID 14529615
- ypfGp3; -35 box TTGCAA; -10 box GAAAAA; weak evidence; PMID 14529615
- ypfGp4; -35 box TTTAAT; -10 box TAATAT; weak evidence; PMID 14529615
- yfgHp10; -35 box TTAATA; -10 box TATATT; weak evidence; PMID 14529615
- rodZp1; -35 box TTGTCA; -10 box TACTGT; weak evidence; PMID 14529615
- rodZp2; -35 box TTGTCA; -10 box TATACT; weak evidence; PMID 14529615
- ndkp4; -35 box TTGCTA; -10 box TAAAAA; weak evidence; PMID 14529615
- yfhHp5; -35 box TTCATG; -10 box TAAAAT; weak evidence; PMID 14529615
- yfiCp3; -35 box TTGTAT; -10 box TATTGT; weak evidence; PMID 14529615
- srmBp4; -35 box ATGAAG; -10 box TATAAT; weak evidence; PMID 14529615
- yfiEp7; -35 box TTTAAA; -10 box TATTCT; weak evidence; PMID 14529615
- pssAp4; -35 box TTGATA; -10 box GATCGT; weak evidence; PMID 14529615
- pssAp (first gene pssL, protein PssL); -35 box TTGACC; -10 box TATTAT; strong evidence; PMID 14529615, 25266388, 28484043
- yfiMp2; -35 box TTGCCG; -10 box TAAACT; weak evidence; PMID 14529615
- kgtPp6; -35 box TTGCAT; -10 box TAATAT; weak evidence; PMID 14529615
- kgtPp8; -35 box TTGCAT; -10 box TATAAT; weak evidence; PMID 14529615
- yfiLp8; -35 box TTTACA; -10 box TATGCT; weak evidence; PMID 14529615
- yfiLp9; -35 box TTTCAA; -10 box TAAATT; weak evidence; PMID 14529615
- yfiLp10; -35 box TTGAAA; -10 box GAAAAA; weak evidence; PMID 14529615
- yfiRp3; -35 box TTGATG; -10 box TATTTT; weak evidence; PMID 14529615
- yfiRp5; -35 box TTAAAA; -10 box TAAGAT; weak evidence; PMID 14529615
- yfiRp6; -35 box TTAAAT; -10 box TAAATT; weak evidence; PMID 14529615
- ypjDp5; -35 box TTGGAG; -10 box TATACT; weak evidence; PMID 14529615
- nadKp2; -35 box TTCGCA; -10 box TATTAT; weak evidence; PMID 14529615
- smpBp5; -35 box TTTCCA; -10 box TAATAT; weak evidence; PMID 14529615
- ssrAp2; -35 box TTGCCA; -10 box TAAAAA; weak evidence; PMID 14529615
- yfjHp2; -35 box TTGGAT; -10 box TAGTAT; weak evidence; PMID 14529615
- yfjHp3; -35 box TTGGAT; -10 box TATTCT; weak evidence; PMID 14529615
- yfjIp3; -35 box TTGCTA; -10 box TAAATA; weak evidence; PMID 14529615
- yfjIp9; -35 box TTGATG; -10 box TAAACT; weak evidence; PMID 14529615
- yfjJp6; -35 box TTGATA; -10 box TAGACA; weak evidence; PMID 14529615
- yfjMp3; -35 box TTGATT; -10 box TATTTT; weak evidence; PMID 14529615
- yfjPp5; -35 box TGAAAAA; -10 box TATCATT; weak evidence; PMID 14529615
- yfjPp6; -35 box TTGAAA; -10 box CATTCT; weak evidence; PMID 14529615
- yfjWp5; -35 box TTGCTA; -10 box TATGAT; weak evidence; PMID 14529615
- alaEp11; -35 box TTGATT; -10 box TACGCT; weak evidence; PMID 14529615
- ygaZp8; -35 box TTAAGA; -10 box TATAAT; weak evidence; PMID 14529615
- hycIp4; -35 box TTCGCA; -10 box TACAAT; weak evidence; PMID 14529615
- pphBp1; -35 box CTGACG; -10 box TATAAT; weak evidence; PMID 14529615
- ygbIp5; -35 box TTGACC; -10 box GAAACT; weak evidence; PMID 14529615
- ygbIp6; -35 box TTGATA; -10 box GAAGAT; weak evidence; PMID 14529615
- ygbEp3; -35 box TTAGAT; -10 box TATTAT; weak evidence; PMID 14529615
- yqcEp6; -35 box TTTAAA; -10 box TACTCT; weak evidence; PMID 14529615
- queEp7; -35 box TTAAAA; -10 box TATAAT; weak evidence; PMID 14529615
- ygcGp6; -35 box TTAGTT; -10 box TAAAAT; weak evidence; PMID 14529615
- yqcAp5; -35 box TTGGCT; -10 box GAAAAT; weak evidence; PMID 14529615
- ygdDp2; -35 box TTGTCA; -10 box TAAAAT; weak evidence; PMID 14529615
- csdAp3; -35 box TTAATA; -10 box TAAAAT; weak evidence; PMID 14529615
- mltAp6; -35 box TTGAAC; -10 box TATTTT; weak evidence; PMID 14529615
- amiCp6; -35 box ATGATT; -10 box TATTCT; weak evidence; PMID 14529615
- amiCp7; -35 box ATGACA; -10 box TAAAGT; weak evidence; PMID 14529615
- mutHp7; -35 box TTGAAC; -10 box TACACT; weak evidence; PMID 14529615
- ygdQp3; -35 box TTGACC; -10 box TATAAT; weak evidence; PMID 14529615
- tasp4; -35 box TTCCCT; -10 box TATATT; weak evidence; PMID 14529615
- kduIp5; -35 box TTGAAA; -10 box TATCAT; weak evidence; PMID 14529615
- yqeHp4; -35 box TTGACA; -10 box TATGCA; weak evidence; PMID 14529615
- yqeHp5; -35 box TTGACA; -10 box GAAATT; weak evidence; PMID 14529615
- yqeIp5; -35 box ATGATA; -10 box TATATT; weak evidence; PMID 14529615
- yqeIp6; -35 box TTTCAA; -10 box TAATAT; weak evidence; PMID 14529615
- yqeIp7; -35 box TTTCAA; -10 box TAAAAT; weak evidence; PMID 14529615
- yqeKp9; -35 box TTGATG; -10 box TAACAT; weak evidence; PMID 14529615
- yqeKp11; -35 box TTGAAC; -10 box TAAAAA; weak evidence; PMID 14529615
- ygeHp10 (first gene ygeH, putative transcriptional regulator YgeH); -35 box TTAAAA; -10 box TATAAA; weak evidence; PMID 14529615
- ygeIp6; -35 box TTCACC; -10 box TAAAAT; weak evidence; PMID 14529615
- ygeIp7; -35 box TTGCAA; -10 box TAGAGT; weak evidence; PMID 14529615
- ygeIp8; -35 box TTTAAA; -10 box TATGAT; weak evidence; PMID 14529615
- yqeCp7; -35 box TTGATG; -10 box TACAGT; weak evidence; PMID 14529615
- mocAp9; -35 box ATGACT; -10 box TATACT; weak evidence; PMID 14529615
- xanQp3; -35 box TTGAAC; -10 box GAAAAT; weak evidence; PMID 14529615
- idip4; -35 box TTAATC; -10 box TATAAT; weak evidence; PMID 14529615
- idip5; -35 box TTGAAA; -10 box GATGCT; weak evidence; PMID 14529615
- idip7; -35 box TTGAAA; -10 box TACTTT; weak evidence; PMID 14529615
- yqfAp9; -35 box TTGAAA; -10 box GATTTT; weak evidence; PMID 14529615
- zapAp3; -35 box TTGTCT; -10 box TATAGT; weak evidence; PMID 14529615
- yggIp3; -35 box TTGAAC; -10 box TAAACT; weak evidence; PMID 14529615
- yggIp4; -35 box TTGCAG; -10 box TATCCT; weak evidence; PMID 14529615
- rsmEp4; -35 box TTGCCA; -10 box TACACT; weak evidence; PMID 14529615
- yggMp3; -35 box TTGCCA; -10 box TAATCA; weak evidence; PMID 14529615
- yggMp4; -35 box TTGCCA; -10 box GATAAT; weak evidence; PMID 14529615
- yggLp2; -35 box TTGAAG; -10 box TATAAA; weak evidence; PMID 14529615
- yghDp2; -35 box TTGCCA; -10 box TAGTGT; weak evidence; PMID 14529615
- yghJp5; -35 box TTGAAA; -10 box TAGACA; weak evidence; PMID 14529615
- yghJp6; -35 box TTAAAA; -10 box TATAGT; weak evidence; PMID 14529615
- glcAp10; -35 box TTGCGT; -10 box TAAAGT; weak evidence; PMID 14529615
- insHp4; -35 box TTGCCA; -10 box TATGGT; weak evidence; PMID 14529615
- yghQp6; -35 box TTGCCA; -10 box TAACTT; weak evidence; PMID 14529615
- yghTp5; -35 box TTGACA; -10 box GAAAAA; weak evidence; PMID 14529615
- yghTp7; -35 box TTGACC; -10 box TAAAAA; weak evidence; PMID 14529615
- yghTp8; -35 box TTGAAT; -10 box GAATAT; weak evidence; PMID 14529615
- yghTp10; -35 box TTGAAT; -10 box CAGAAT; weak evidence; PMID 14529615
- yghTp11; -35 box TTGATT; -10 box TAAATA; weak evidence; PMID 14529615
- yghWp6; -35 box TTGCCT; -10 box GACAAT; weak evidence; PMID 14529615
- yqhAp8; -35 box TTGCGT; -10 box TATACT; weak evidence; PMID 14529615
- yghAp5; -35 box TTGCAT; -10 box TACATT; weak evidence; PMID 14529615
- ygiQp5; -35 box TTCGAT; -10 box TATAAT; weak evidence; PMID 14529615
- parCp4; -35 box TTGATC; -10 box GATAAT; weak evidence; PMID 14529615
- ygiSp4; -35 box ATGCCA; -10 box TATAAT; weak evidence; PMID 14529615
- mqsAp1 (first gene mqsA, antitoxin of the MqsRA TA system / DNA-binding transcriptional repressor MqsA); -35 box TTGTTA; -10 box TAAAAT; strong evidence; PMID 14529615, 25266388, 31848281
- mqsAp9; -35 box TTGGAT; -10 box TATAAA; weak evidence; PMID 14529615
- ygiVp2; -35 box TTGAAA; -10 box CAAAGT; weak evidence; PMID 14529615
- ygiZp3; -35 box TTGAAT; -10 box TATCAA; weak evidence; PMID 14529615
- mdaBp5; -35 box TTCACC; -10 box TATAGT; weak evidence; PMID 14529615
- mdaBp7; -35 box TTGTCA; -10 box TATCCT; weak evidence; PMID 14529615
- ygiNp2; -35 box ATAAAA; -10 box TATACT; weak evidence; PMID 14529615
- ygiLp4; -35 box TTTACT; -10 box TAAACT; weak evidence; PMID 14529615
- ygiLp5; -35 box TTTATA; -10 box TATCAT; weak evidence; PMID 14529615
- yqiJp7; -35 box TTTAAA; -10 box TATATT; weak evidence; PMID 14529615
- yqiJp8; -35 box TTTAAA; -10 box TATTGT; weak evidence; PMID 14529615
- glnEp6; -35 box TTGACT; -10 box TACTAT; weak evidence; PMID 14529615
- folBp5; -35 box TTGAAA; -10 box GAATCT; weak evidence; PMID 14529615
- tsaDp2; -35 box TTGAAA; -10 box GAGTAT; weak evidence; PMID 14529615
- tsaDp3; -35 box TTTACA; -10 box TACACT; weak evidence; PMID 14529615
- mugp6; -35 box TTTATA; -10 box TATACT; weak evidence; PMID 14529615
- yqjHp4; -35 box TTGCAT; -10 box CATTAT; weak evidence; PMID 14529615
- yqjHp5; -35 box TTGCAT; -10 box TATCAT; weak evidence; PMID 14529615
- ygjHp3; -35 box TTGCTA; -10 box TACCCT; weak evidence; PMID 14529615
- ygjHp4; -35 box TTGAGA; -10 box TAAAAT; weak evidence; PMID 14529615
- ygjQp5; -35 box TTATCT; -10 box TAAAAT; weak evidence; PMID 14529615
- alxp4; -35 box TTGACT; -10 box CATACT; weak evidence; PMID 14529615
- alxp5; -35 box TTGACT; -10 box TACTTT; weak evidence; PMID 14529615
- ygjVp4; -35 box TTCAAA; -10 box TAAAGT; weak evidence; PMID 14529615
- yqjFp2; -35 box TTGACA; -10 box CATCAT; weak evidence; PMID 14529615
- yqjGp2; -35 box CTGAAT; -10 box TATACT; weak evidence; PMID 14529615
- yhaHp8; -35 box TTTACT; -10 box TATTCT; weak evidence; PMID 14529615
- yhaIp10; -35 box ATGAAT; -10 box TAAAAT; weak evidence; PMID 14529615
- yhaIp11; -35 box TTTAAA; -10 box TATAAA; weak evidence; PMID 14529615
- yhaJp4; -35 box TTGACC; -10 box TATGGT; weak evidence; PMID 14529615
- tdcGp2; -35 box TTGCCA; -10 box TAAGCA; weak evidence; PMID 14529615
- tdcRp4; -35 box TTAAAT; -10 box TAAAGT; weak evidence; PMID 14529615
- tdcRp5; -35 box TTTAAA; -10 box TATAAA; weak evidence; PMID 14529615
- tdcRp6; -35 box TTCAAT; -10 box TACAAT; weak evidence; PMID 14529615
- tdcRp7; -35 box TTTAAA; -10 box TAAAAA; weak evidence; PMID 14529615
- yhaBp3; -35 box TTGATA; -10 box GAAAAT; weak evidence; PMID 14529615
- yraHp5; -35 box TTGAAC; -10 box GATTAT; weak evidence; PMID 14529615
- yraHp6; -35 box TTGATA; -10 box TATCAA; weak evidence; PMID 14529615
- yraHp7; -35 box TTCAAT; -10 box TAATCT; weak evidence; PMID 14529615
- yraHp8; -35 box TTGAAT; -10 box CAATAT; weak evidence; PMID 14529615
- yraHp9; -35 box TTGAAC; -10 box TATGAT; weak evidence; PMID 14529615
- yraHp10; -35 box TTCAAT; -10 box TATAAT; weak evidence; PMID 14529615
- yraHp11; -35 box TTGAAT; -10 box TATAAT; weak evidence; PMID 14529615
- lpoAp2; -35 box TTGCAG; -10 box TATCCT; weak evidence; PMID 14529615
- yraQp3; -35 box TTCCCA; -10 box TAATAT; weak evidence; PMID 14529615
- yraRp6; -35 box TTGCAT; -10 box CACAAT; weak evidence; PMID 14529615
- yhbQp2; -35 box ATGAGT; -10 box TATACT; weak evidence; PMID 14529615
- yhbUp5; -35 box ATCAAA; -10 box TAAAAT; weak evidence; PMID 14529615
- yhbXp6; -35 box TTGAAA; -10 box TAAACA; weak evidence; PMID 14529615
- ftsHp4; -35 box TTGAAA; -10 box TATCCT; weak evidence; PMID 14529615
- rpmAp4; -35 box TTGCTC; -10 box TAAAAT; weak evidence; PMID 14529615
- sfsBp2; -35 box CTGAAA; -10 box TATATT; weak evidence; PMID 14529615
- sfsBp3; -35 box TTTAGA; -10 box TATAGT; weak evidence; PMID 14529615
- ibaGp4; -35 box GTGTAT; -10 box TATAAT; weak evidence; PMID 14529615
- ibaGp9; -35 box TTGCCT; -10 box TAAATT; weak evidence; PMID 14529615
- mtgAp4; -35 box TTGCAG; -10 box TAAGCT; weak evidence; PMID 14529615
- yhcCp6; -35 box TTGCCT; -10 box TAAAAA; weak evidence; PMID 14529615
- yhcCp8; -35 box TTTCAT; -10 box TAAAAT; weak evidence; PMID 14529615
- yhcAp9; -35 box TTAACA; -10 box TATCAT; weak evidence; PMID 14529615
- yhcFp4; -35 box TTGATA; -10 box CACACT; weak evidence; PMID 14529615
- nanRp9; -35 box TTAAAA; -10 box TATTTT; weak evidence; PMID 14529615
- nanRp10; -35 box TTGTAA; -10 box CATAAT; weak evidence; PMID 14529615
- rpsIp2; -35 box TTGCCA; -10 box TATGTT; weak evidence; PMID 14529615
- yhcNp5; -35 box TTTTTA; -10 box TAAAAT; weak evidence; PMID 14529615
- yhcNp6; -35 box TTAATT; -10 box TATACT; weak evidence; PMID 14529615
- aaeRp6; -35 box TTTAAT; -10 box TATGCT; weak evidence; PMID 14529615
- aaeRp7; -35 box TTGCTG; -10 box TATATT; weak evidence; PMID 14529615
- aaeRp9; -35 box TTGTAA; -10 box TATTTT; weak evidence; PMID 14529615
- aaeRp10; -35 box TTGTAA; -10 box TATTAT; weak evidence; PMID 14529615
- mreDp2; -35 box TTGCTA; -10 box GATGAT; weak evidence; PMID 14529615
- csrDp4; -35 box TTGGAA; -10 box TATACT; weak evidence; PMID 14529615
- yhdHp6; -35 box TTGCTT; -10 box TAGTCT; weak evidence; PMID 14529615
- envRp9; -35 box TTGAAA; -10 box GAATGT; weak evidence; PMID 14529615
- envRp12; -35 box TTGAAA; -10 box TATCTT; weak evidence; PMID 14529615
- envRp14; -35 box TTGAAA; -10 box TAAATT; weak evidence; PMID 14529615
- envRp15; -35 box TTAAAA; -10 box TATATT; weak evidence; PMID 14529615
- arfAp3 (first gene arfA, alternative ribosome-rescue factor A); -35 box TTGATT; -10 box TACACT; strong evidence; PMID 14529615, 21952205
- zntRp2; -35 box TTGAGT; -10 box TATGCT; weak evidence; PMID 14529615
- bfrp3; -35 box TTGACT; -10 box TACTCT; weak evidence; PMID 14529615
- slyDp6; -35 box TTCAAT; -10 box TAATAT; weak evidence; PMID 14529615
- yhfLp4; -35 box ATCAAT; -10 box TATAAT; weak evidence; PMID 14529615
- yhfLp5; -35 box TTAATA; -10 box TATATT; weak evidence; PMID 14529615
- yhfLp7; -35 box TTAACG; -10 box TATAAT; weak evidence; PMID 14529615
- yhfLp8; -35 box TTCATA; -10 box TAATAT; weak evidence; PMID 14529615
- frlAp1 (first gene frlA, fructoselysine/psicoselysine transporter); -35 box TTACAT; -10 box TATATT; weak evidence; PMID 14529615, 32979851
- nudEp6; -35 box TTGACT; -10 box GACGAT; weak evidence; PMID 14529615
- nudEp8; -35 box TTGACT; -10 box GATTAT; weak evidence; PMID 14529615
- yrfFp10; -35 box TTGCCG; -10 box TATTGT; weak evidence; PMID 14529615
- yrfFp11; -35 box TTGAAA; -10 box GATATT; weak evidence; PMID 14529615
- yhgEp6; -35 box TTAAAT; -10 box TATTGT; weak evidence; PMID 14529615
- yhgEp7; -35 box TTGATT; -10 box CAAAAT; weak evidence; PMID 14529615
- yhgEp9; -35 box ATGAAA; -10 box TAAAGT; weak evidence; PMID 14529615
- yhhXp5 (first gene ryhB, small regulatory RNA RyhB); -35 box TTGGAC; -10 box TATTAT; strong evidence; PMID 14529615, 30107543
- yhhZp5; -35 box TTAACT; -10 box TAATAT; weak evidence; PMID 14529615
- yhhZp7; -35 box TTAACA; -10 box TAAAAT; weak evidence; PMID 14529615
- yrhBp7; -35 box TTGCTC; -10 box TAATAT; weak evidence; PMID 14529615
- yhhAp4; -35 box TTAATC; -10 box TAAACT; weak evidence; PMID 14529615
- yhhMp4; -35 box ATGACA; -10 box TATGCT; weak evidence; PMID 14529615
- yhhNp4; -35 box TTGCAT; -10 box GACAAT; weak evidence; PMID 14529615
- yhhNp6; -35 box TTGTCA; -10 box TAAACT; weak evidence; PMID 14529615
- tusAp7; -35 box TTGCTT; -10 box TAAACT; weak evidence; PMID 14529615
- yhhQp5; -35 box TTGCAT; -10 box TATCAT; weak evidence; PMID 14529615
- rhsBp8; -35 box TTTCGT; -10 box TAAAAT; weak evidence; PMID 14529615
- rhsBp10; -35 box TTGTAA; -10 box TAAAAA; weak evidence; PMID 14529615
- rhsBp11; -35 box TTGCCG; -10 box TATTAT; weak evidence; PMID 14529615
- yhhIp6; -35 box TTGCAA; -10 box TAATAT; weak evidence; PMID 14529615
- yhiJp6; -35 box TTAACT; -10 box TAATAT; weak evidence; PMID 14529615
- yhiMp9; -35 box TTGTCT; -10 box TATATT; weak evidence; PMID 14529615
- yhiNp6; -35 box TTTCAC; -10 box TATAAT; weak evidence; PMID 14529615
- insHp3; -35 box TTGTCA; -10 box TAATTT; weak evidence; PMID 14529615
- insHp4; -35 box TTGTCA; -10 box TATAAT; weak evidence; PMID 14529615
- yhiDp8; -35 box ATGAAA; -10 box TAAAGT; weak evidence; PMID 14529615
- yhjBp4; -35 box TTTAAA; -10 box TAATTT; weak evidence; PMID 14529615
- yhjDp5; -35 box ATGAAA; -10 box TATACT; weak evidence; PMID 14529615
- yhjEp8; -35 box CTGAAA; -10 box TAAAAT; weak evidence; PMID 14529615
- yhjEp9; -35 box TTGAAA; -10 box TAATAT; weak evidence; PMID 14529615
- yhjKp2; -35 box CTTAAT; -10 box TATACT; weak evidence; PMID 14529615
- yhjRp11; -35 box TTGAAA; -10 box TAGCAT; weak evidence; PMID 14529615
- bcsEp8; -35 box TTGACT; -10 box GAAAAA; weak evidence; PMID 14529615
- bcsEp11; -35 box TTGATT; -10 box TAAGTT; weak evidence; PMID 14529615
- yhjXp5; -35 box TTTCAT; -10 box TAAAGT; weak evidence; PMID 14529615
- yhjYp9; -35 box TTTAAT; -10 box TATCCT; weak evidence; PMID 14529615
- bisCp3; -35 box TTGCCA; -10 box GAGATT; weak evidence; PMID 14529615
- bisCp6; -35 box TTGCCA; -10 box GATTAT; weak evidence; PMID 14529615
- bisCp7; -35 box TTGTTA; -10 box TATTCT; weak evidence; PMID 14529615
- yiaDp3; -35 box TTACAA; -10 box TAATCT; weak evidence; PMID 14529615
- yiaBp5; -35 box TTGTCT; -10 box TAATGT; weak evidence; PMID 14529615
- yiaBp6; -35 box TTAATT; -10 box TATTCT; weak evidence; PMID 14529615
- baxp5; -35 box TTGATA; -10 box CAAATT; weak evidence; PMID 14529615
- baxp7; -35 box TTGACA; -10 box GAGATT; weak evidence; PMID 14529615
- yiaTp3; -35 box TTTGTC; -10 box TATAAT; weak evidence; PMID 14529615
- yiaTp4; -35 box ATGCCG; -10 box TAAAAT; weak evidence; PMID 14529615
- yiaTp6; -35 box TTGTCA; -10 box TAATTT; weak evidence; PMID 14529615
- yiaTp8; -35 box TTGCAC; -10 box TATTAT; weak evidence; PMID 14529615
- yiaUp8; -35 box TTATAT; -10 box TATAAT; weak evidence; PMID 14529615
- yiaUp9; -35 box TTCATA; -10 box TAAAAT; weak evidence; PMID 14529615
- yiaUp11; -35 box TTAACA; -10 box TAAAAT; weak evidence; PMID 14529615
- yiaYp4; -35 box TTGATA; -10 box CATATT; weak evidence; PMID 14529615
- yiaYp6; -35 box TTTAAA; -10 box TACAAT; weak evidence; PMID 14529615
- yiaYp7; -35 box TTGATA; -10 box TATTTT; weak evidence; PMID 14529615
- selBp5; -35 box TTGCCA; -10 box TATTTA; weak evidence; PMID 14529615
- yibTp5; -35 box ATGTCA; -10 box TAAAAT; weak evidence; PMID 14529615
- yibTp7; -35 box TTAATG; -10 box TAAACT; weak evidence; PMID 14529615
- yibLp6; -35 box ATGATT; -10 box TACAAT; weak evidence; PMID 14529615
- gpsAp5; -35 box TTGCCT; -10 box GAACAT; weak evidence; PMID 14529615
- grxCp2; -35 box TTGCCT; -10 box TAATTT; weak evidence; PMID 14529615
- yibNp7; -35 box CTGGCT; -10 box TATACT; weak evidence; PMID 14529615
- yibBp8; -35 box TTGAAT; -10 box CATTCT; weak evidence; PMID 14529615
- yibBp9; -35 box TTGAAT; -10 box TACATT; weak evidence; PMID 14529615
- waaUp5; -35 box TTTCTT; -10 box TAAACT; weak evidence; PMID 14529615
- waaUp6; -35 box TTGCCA; -10 box TAATGT; weak evidence; PMID 14529615
- waaUp8; -35 box TTGCCA; -10 box GATAAT; weak evidence; PMID 14529615
- ligBp1; -35 box TTGCCT; -10 box GATTTT; weak evidence; PMID 14529615
- gltSp3; -35 box TTGCCA; -10 box GAGTAT; weak evidence; PMID 14529615
- xanPp4; -35 box TTGCTT; -10 box TAAAAT; weak evidence; PMID 14529615
- setCp10; -35 box ATCAAA; -10 box TATAAT; weak evidence; PMID 14529615
- setCp12; -35 box TTGCTT; -10 box GATACT; weak evidence; PMID 14529615
- setCp13; -35 box TTTACT; -10 box TATAAT; weak evidence; PMID 14529615
- yicOp10; -35 box TTCTCA; -10 box TATTAT; weak evidence; PMID 14529615
- adep6; -35 box TTTCAA; -10 box TATTCT; weak evidence; PMID 14529615
- adep7; -35 box TTTAAT; -10 box TATGAT; weak evidence; PMID 14529615
- yidEp6; -35 box TTGTCT; -10 box TAAATT; weak evidence; PMID 14529615
- yidRp2; -35 box TTGCCT; -10 box GATCCT; weak evidence; PMID 14529615
- yidBp3; -35 box TTGCAA; -10 box GATTTT; weak evidence; PMID 14529615
- yieHp6; -35 box TTGCGC; -10 box TAAACT; weak evidence; PMID 14529615
- cbrBp3; -35 box TTCACA; -10 box TAAATT; weak evidence; PMID 14529615
